ModelSEED biochemistry: compounds

(-)-alpha-thujene (cpd33904): formula C10H16, charge 0, mass 136.236; SMILES CC1=CC[C@]2(C(C)C)C[C@H]12; InChIKey KQAZVFVOEIRWHN-NXEZZACHSA-N; synonyms (1R,5S)-5-isopropyl-2-methylbicyclo[3.1.0]hex-2-ene; MetaCyc CPD-20223
(1->3)-beta-D-galactobiose (cpd33906): formula C12H22O11, charge 0, mass 342.299; SMILES OC[C@H]1O[C@@H](O[C@H]2[C@@H](O)[C@@H](CO)OC(O)[C@@H]2O)[C@H](O)[C@@H](O)[C@H]1O; InChIKey QIGJYVCQYDKYDW-UACSRZGOSA-N; synonyms beta-(1->3)-galactobiose; beta-D-galactopyranosyl-(1->3)-D-galactopyranose; beta-Gal-(1->3)-Gal; MetaCyc CPD8J2-19; reaction: H2O + (1->3)-beta-D-galactobiose <=> 2 Galactose (rxn46315)
brassicicene C (cpd33908): formula C21H32O4, charge 0, mass 348.481; SMILES COCC1(O)CC[C@@H]2/C1=C\[C@@H]1C(=C(C(C)C)C(=O)[C@H]1C)CC(O)[C@@H]2C; InChIKey JYZGDIADQSQUAG-POPLHLQASA-N; MetaCyc CPD-16830; reaction: fusicocca-1,10(14)-diene-16-(hydroxymethyl)-3,8beta-diol => brassicicene C (rxn46556)
8-geranylumbelliferone (cpd33911): formula C19H22O3, charge 0, mass 298.381; SMILES CC(C)=CCC/C(C)=C/Cc1c(O)ccc2ccc(=O)oc12; InChIKey QPMKRRUDQIKGNH-VGOFMYFVSA-N; synonyms 8-Geranyl-7-hydroxycoumarin; 8-[(2E)-3,7-dimethylocta-2,6-dien-1-yl]-7-hydroxy-2H-1-benzopyran-2-one; MetaCyc CPD-19822; ChEBI 134358; reaction: Geranyldiphosphate + Umbelliferone => PPi + 8-geranylumbelliferone (rxn42309)
beta-D-gulopyranose (cpd33917): formula C6H12O6, charge 0, mass 180.157; SMILES OC[C@H]1O[C@@H](O)[C@H](O)[C@H](O)[C@H]1O; InChIKey WQZGKKKJIJFFOK-AIECOIEWSA-N; synonyms beta-D-gulose; MetaCyc CPD-15622
5-bromo-3-(3,5-dibromo-2-hydroxyphenoxy)benzene-1,2-diol (cpd33919): formula C12H6Br3O4, charge -1, mass 454.897; SMILES [O-]c1c(Br)cc(Br)cc1Oc1cc(Br)cc(O)c1O; InChIKey GWDIJRQTFFNFPS-UHFFFAOYSA-M; MetaCyc CPD-20597; reaction: O2 + 2 H+ + 4 Reduced-ferredoxins + 2 3,5-dibromobenzene-1,2-diol <=> 2 H2O + HBr + 4 Oxidized-ferredoxins + 5-bromo-3-(3,5-dibromo-2-hydroxyphenoxy)benzene-1,2-diol (rxn43083)
C.p.450 monoglucoside (cpd33923): formula C56H82O7, charge 0, mass 867.26; SMILES CC1=C(/C=C/C(C)=C/C=C/C(C)=C/C=C/C=C(C)/C=C/C=C(C)/C=C/C2=C(C)CCC(C/C=C(\C)CO[C@@H]3O[C@H](CO)[C@@H](O)[C@H](O)[C@H]3O)C2(C)C)C(C)(C)C(C/C=C(\C)CO)CC1; InChIKey UCVXTUCEDYVMOY-SYYFHKHZSA-N; synonyms 2,2'-bis-(4-hydroxy-3-methybut-2-enyl)-beta,beta-carotene monoglucoside; C.p.450-beta-D-glucoside; MetaCyc CPD-20664; reaction: UDP-glucose + 2,2'-bis-(4-hydroxy-3-methybut-2-enyl)-beta,beta-carotene <=> UDP + H+ + C.p.450 monoglucoside (rxn46251)
sucrose mono-4-lauroate (cpd33924): formula C24H44O12, charge 0, mass 524.604; SMILES CCCCCCCCCCCC(=O)O[C@H]1[C@H](O)[C@@H](O)[C@@H](O[C@]2(CO)O[C@H](CO)[C@@H](O)[C@@H]2O)O[C@@H]1CO; InChIKey YFTHUKVJRMGIEW-LFXIRSKSSA-N; synonyms 4-dodecanoylsucrose; 4-laurylsucrose; sucrose-4-lauroate; MetaCyc CPD-19021; reaction: Sucrose + Lauroyl-CoA <=> CoA + sucrose mono-4-lauroate (rxn58974)
4-methylbenzoyl-CoA (cpd33925): formula C29H38N7O17P3S, charge -4, mass 881.637; SMILES Cc1ccc(C(=O)SCCNC(=O)CCNC(=O)[C@H](O)C(C)(C)COP(=O)([O-])OP(=O)([O-])OC[C@H]2O[C@@H](n3cnc4c(N)ncnc43)[C@H](O)[C@@H]2OP(=O)([O-])[O-])cc1; InChIKey UVPLYHXZJGQOQS-SXQYHYLKSA-J; MetaCyc CPD-14809; reaction: 2 H2O + 2 ATP + Donor-H2 + 4-methylbenzoyl-CoA <=> 2 ADP + 2 Phosphate + 2 H+ + Acceptor + 4-methylcyclohex-1,5-diene-1-carbonyl-CoA (rxn45119)
thiomarinol B (cpd33926): formula C30H44N2O11S2, charge 0, mass 672.804; SMILES C/C(=C\C(=O)OCCCCCCCC(=O)NC1=C2SS(=O)(=O)C=C2NC1=O)[C@@H](O)[C@@H]1OC[C@H](C/C=C/[C@@H](C)[C@H](C)O)[C@@H](O)[C@H]1O; InChIKey DVQBKROGZULVGL-XVYZEKPJSA-N; MetaCyc CPD-17951
sucrose-2-acetyl-3-decanoyl-4-isovaleroyl-3'-isovalerate (cpd33929): formula C34H58O15, charge 0, mass 706.823; SMILES CCCCCCCCCC(=O)O[C@@H]1[C@@H](OC(C)=O)[C@@H](O[C@]2(CO)O[C@H](CO)[C@@H](O)[C@@H]2OC(=O)CC(C)C)O[C@H](CO)[C@H]1OC(=O)CC(C)C; InChIKey ASEZOCWGVPXCSF-WQQZHNEZSA-N; synonyms 2-acetyl-3-decanoyl-3',4-di(3-methylbutanoyl)sucrose; 2-acetyl-3-decanoyl-3',4-di(isovaleryl)sucrose; MetaCyc CPD-19057; reaction: Acetyl-CoA + sucrose-3-decanoyl-4-isoveleroyl-3'-isovalerate <=> CoA + sucrose-2-acetyl-3-decanoyl-4-isovaleroyl-3'-isovalerate (rxn60207)
dialurate (cpd33930): formula C4H3N2O4, charge -1, mass 144.087; SMILES O=c1[nH]c([O-])c(O)c(=O)[nH]1; InChIKey YFQOVSGFCVQZSW-UHFFFAOYSA-M; synonyms dialuric acid; MetaCyc CPD-15999; reaction: O2 + FMNH2 => H+ + D-Erythrose4-phosphate + Dimethylbenzimidazole + dialurate (rxn41287)
9-decarboxy Tcm F1 (cpd33931): formula C19H13O5, charge -1, mass 322.317; SMILES Cc1cc(O)cc2cc3cc4cc(O)cc(O)c4c([O-])c3c(O)c12; InChIKey IZTAZGJFNCFHEM-UHFFFAOYSA-M; synonyms 9-decarboxy-tetracenomycin F1; MetaCyc CPD-16688
propyl benzoate (cpd33932): formula C10H12O2, charge 0, mass 164.204; SMILES CCCOC(=O)c1ccccc1; InChIKey UDEWPOVQBGFNGE-UHFFFAOYSA-N; MetaCyc CPD-19959; reaction: Benzoyl-CoA + Optal <=> CoA + propyl benzoate (rxn43119)
hapalindole J (cpd33936): formula C21H24N2, charge 0, mass 304.434; SMILES [C-]#[N+][C@@H]1[C@H]2c3c[nH]c4cccc(c34)C(C)(C)[C@H]2CC[C@]1(C)C=C; InChIKey SLUFHMQYBPOTFZ-RMYQPGKMSA-N; MetaCyc CPD-20805
C60 dolichol diphosphate (cpd33937): formula C60H100O7P2, charge -2, mass 994.385; SMILES CC(C)=CCC/C(C)=C/CC/C(C)=C/CC/C(C)=C\CC/C(C)=C\CC/C(C)=C\CC/C(C)=C\CC/C(C)=C\CC/C(C)=C\CC/C(C)=C\CC/C(C)=C\CCC(C)CCOP(=O)([O-])OP(=O)([O-])O; InChIKey XNIMVUDIFPVMMK-WJMBIAOQSA-L; synonyms dolichol-12 diphosphate; MetaCyc CPD-17855
gabren (cpd33938): formula C17H16ClFN2O2, charge 0, mass 334.777; SMILES NC(=O)CCC/N=C(\c1ccc(Cl)cc1)c1cc(F)ccc1O; InChIKey IBALRBWGSVJPAP-HEHNFIMWSA-N; synonyms gabrene; halogabide; progabide; MetaCyc CPD-20320
gossypetin 7-O-glucopyranoside (cpd33940): formula C21H19O13, charge -1, mass 479.373; SMILES O=c1c(O)c(-c2ccc(O)c(O)c2)oc2c(O)c(O[C@@H]3O[C@H](CO)[C@@H](O)[C@H](O)[C@H]3O)cc([O-])c12; InChIKey ATRBFJXIWFCIMW-ZGNDCXKCSA-M; synonyms gossypetin 7-O-glucoside; gossypitrin; MetaCyc CPD-16762; reaction: UDP-glucose + 3,3',4',5,7,8-Hexahydroxyflavone => UDP + 2 H+ + gossypetin 7-O-glucopyranoside (rxn43570)
IPC-2' (C26) (cpd33943): formula C50H99NO12P, charge -1, mass 937.305; SMILES CCCCCCCCCCCCCCCCCCCCCCCC[C@H](O)C(=O)N[C@@H](COP(=O)([O-])O[C@@H]1[C@H](O)[C@H](O)[C@@H](O)[C@H](O)[C@H]1O)[C@H](O)CCCCCCCCCCCCCCC; InChIKey XYCNASUKVOVNSX-JZZCRTNLSA-M; synonyms (2S,3R)-3-hydroxy-2-{[(2S)-2-hydroxyhexacosanoyl]amino}octadecyl (1S,2R,3R,4S,5S,6R)-2,3,4,5,6-pentahydroxycyclohexyl phosphate; IPC-B' (C26); Ins-1-P-Cer(d18:0/2-OH-26:0); inositol phosphoceramide B' (C26); inositol-P-ceramide B' (18:0/26:0); inositol-P-ceramide B' (C26); MetaCyc CPD-16378; ChEBI 65094; reaction: L-1-phosphatidyl-inositols + N-(2-hydroxyhexacosanoyl)-sphinganine <=> IPC-2' (C26) + a 1,2-diacyl-sn-glycerol (rxn50230)
BChl 663 (cpd33944): formula C55H72MgN4O6, charge 0, mass 908.494; SMILES CC[C@H]1C2=Cc3c(C)c4c5[n]3[Mg]36<-[N]7=C(C=c8c(C)c(C(C)=O)c([n]83)=CC(=[N]->62)[C@@H]1C)[C@@H](C)[C@H](CCC(=O)OC/C=C(\C)CC/C=C(\C)CCC[C@H](C)CCCC(C)C)C7=C5C(C(=O)OC)C4=O; synonyms bacteriochlorophyll 663; bacteriochlorophyll a (delta-2,6-phytadienol); phyta-2,6-dienyl-bacteriochlorophyllide a; MetaCyc CPD-18892
(2S,3R,4S,5R)-2-(5-hydroxy-1,3-benzodiazol-1-yl)-5-(hydroxymethyl)oxolane-3,4-diol (cpd33946): formula C12H14N2O5, charge 0, mass 266.253; SMILES OC[C@H]1O[C@H](n2cnc3cc(O)ccc32)[C@H](O)[C@@H]1O; InChIKey CDBWLKDEQRGYQI-KKOKHZNYSA-N; synonyms 5-hydroxybenzimidazole ribotide; MetaCyc CPD-20841; reaction: H2O + 5-hydroxybenzimidazole ribotide phosphate => Phosphate + (2S,3R,4S,5R)-2-(5-hydroxy-1,3-benzodiazol-1-yl)-5-(hydroxymethyl)oxolane-3,4-diol (rxn43291)
pelargonidin 3-O-[2"-O-xylosyl) 6"-O-(p-coumaroyl) glucoside (cpd33947): formula C35H33O16, charge -1, mass 709.636; SMILES O=c1cc2oc(-c3ccc(O)cc3)c(O[C@@H]3O[C@H](C[O+]=C([O-])C=Cc4ccc(O)cc4)[C@@H](O)[C@H](O)[C@H]3O[C@@H]3OC[C@@H](O)[C@H](O)[C@H]3O)cc-2c(=O)[cH-]1; InChIKey QUKHZBXXUQRQPQ-YONICNLVSA-M; synonyms pelargonidin 3-O-beta-D-(4-coumaroyl)-sambubioside; pelargonidin 3-O-beta-D-(p-coumaroyl)-sambubioside; MetaCyc CPD-18099; reaction: 4-Coumaroyl-CoA + pelargonidin 3-O-[2"-O-(xylosyl)] glucoside <=> CoA + H+ + pelargonidin 3-O-[2"-O-xylosyl) 6"-O-(p-coumaroyl) glucoside (rxn45254)
N-(S,S)-3-epoxysuccinamoyl-(S)-2,3-diaminopropanoate (cpd33948): formula C7H11N3O5, charge 0, mass 217.181; SMILES NC(=O)[C@H]1O[C@@H]1C(=O)NC[C@H]([NH3+])C(=O)[O-]; InChIKey LQRXQGMIBGPNBY-HZLVTQRSSA-N; MetaCyc CPD-18318
C75 dolichol (cpd33949): formula C75H124O, charge 0, mass 1041.804; SMILES CC(C)=CCC/C(C)=C/CC/C(C)=C/CC/C(C)=C\CC/C(C)=C\CC/C(C)=C\CC/C(C)=C\CC/C(C)=C\CC/C(C)=C\CC/C(C)=C\CC/C(C)=C\CC/C(C)=C\CC/C(C)=C\CC/C(C)=C\CCC(C)CCO; InChIKey XVWQZJPYRRHMSE-QETGZKJGSA-N; synonyms dolichol-15; MetaCyc CPD-17841
1-(4-aminophenyl)ethanone (cpd33950): formula C8H9NO, charge 0, mass 135.165; SMILES CC(=O)c1ccc(N)cc1; InChIKey GPRYKVSEZCQIHD-UHFFFAOYSA-N; synonyms 4'-aminoacetophenone; 4-acetylaniline; 4-aminoacetophenone; p-acetylaniline; p-aminoacetophenone; p-aminoacetylbenzene; ethanone, 1-(4-aminophenyl)-; MetaCyc CPD-16769
(2R)-2-{[(2R,3R,4R,5S,6R)-3-acetamido-2,5-dihydroxy-6-(hydroxymethyl)oxan-4-yl]oxy}propanoate (cpd33951): formula C11H18NO8, charge -1, mass 292.265; SMILES CC(=O)N[C@@H]1[C@@H](O[C@H](C)C(=O)[O-])[C@H](O)[C@@H](CO)O[C@H]1O; InChIKey MNLRQHMNZILYPY-YVNCZSHWSA-M; synonyms 2-acetamido-3-O-[(1R)-1-carboxylatoethyl]-2-deoxy-beta-D-glucopyranose; N-acetyl-beta-D-muramate; N-acetyl-beta-D-muramic acid; N-acetyl-beta-muramate; MetaCyc CPD-19950; ChEBI 64848; reaction: (2R)-2-{[(2R,3R,4R,5S,6R)-3-acetamido-2,5-dihydroxy-6-(hydroxymethyl)oxan-4-yl]oxy}propanoate [outside] + N(pros)-phospho-L-histidyl-[protein] [inside] <=> N-Acetyl-beta-muramate 6-phosphate [inside] + L-histidyl-[protein] [inside] (rxn50185)
2-((6-O-(beta-D-apiofuranosyl)beta-D-glucopyranosyl)oxy)-2-methylbutanenitrile (cpd33953): formula C16H27NO10, charge 0, mass 393.39; SMILES CCC(C)(C#N)OC1O[C@H](CO[C@@H]2OC[C@](O)(CO)[C@H]2O)[C@@H](O)[C@H](O)[C@H]1O; InChIKey MTXHSRQBZHUBTP-JGPBSLDXSA-N; synonyms butanenitrile, 2-[(6-O-D-apio-beta-D-furanosyl-beta-D-glucopyranosyl)oxy]-2-methyl-; MetaCyc CPD-15065
adjacent 2'-deoxycytidine-thymidine in DNA (cpd33957): formula C19H23N5O17P3R2, charge -3; SMILES *OP(=O)([O-])OC[C@H]1O[C@@H](n2ccc(N)nc2=O)C[C@@H]1OP(=O)([O-])OC[C@H]1O[C@@H](n2cc(C)c(=O)[nH]c2=O)C[C@@H]1OP(=O)([O-])O*; MetaCyc CPD-20736; reaction: hn + a dimer of adjacent 2'-deoxycytidine and thymidine in DNA <=> adjacent 2'-deoxycytidine-thymidine in DNA (rxn48252)
4-hydroxybenzoate 1-phenylethylidene (cpd33958): formula C15H14N2O2, charge 0, mass 254.288; SMILES C/C(=N\NC(=O)c1ccc(O)cc1)c1ccccc1; InChIKey UJUZNAWMLQZDEK-LFIBNONCSA-N; MetaCyc CPD-17674; reaction: H2O + 4-hydroxybenzoate 1-phenylethylidene <=> H+ + 4-Hydroxybenzoate + acetophenone hydrazone (rxn48002)
(2S)-2-amino-3-[(1S,4R)-4-hydroxycyclohex-2-en-1-yl]propanoate (cpd33960): formula C9H15NO3, charge 0, mass 185.222; SMILES [NH3+][C@@H](C[C@H]1C=C[C@H](O)CC1)C(=O)[O-]; InChIKey IDAZNKKJQCQDMT-FXQIFTODSA-N; MetaCyc CPD-17548
Nalpha-(3-hydroxy-3-methylhexanoyl)-L-glutamine (cpd33962): formula C12H21N2O5, charge -1, mass 273.308; SMILES CCCC(C)(O)CC(=O)N[C@@H](CCC(N)=O)C(=O)[O-]; InChIKey VICYTSBIRVLSRJ-KBPLZSHQSA-M; synonyms N(2)-(3-hydroxy-3-methylhexanoyl)-L-glutaminate; MetaCyc CPD-21075; ChEBI 143556; reaction: H2O + Nalpha-(3-hydroxy-3-methylhexanoyl)-L-glutamine <=> L-Glutamine + 3-hydroxy-3-methylhexanoate (rxn43880)
b-PEN-1:5 (cpd33964): MetaCyc B-PEN-1:5
macarbomycin (cpd33967): formula C69H106N5O35P, charge -2; SMILES C=C(CCC(C)(C)/C=C/CC/C(C)=C/CO[C@H](COP(=O)([O-])O[C@H]1O[C@H](C(N)=O)[C@@](C)(O)[C@H](OC(N)=O)[C@H]1O[C@@H]1O[C@H](CO[C@@H]2O[C@H](CO)[C@@H](O)[C@H](O)[C@H]2O)[C@@H](O[C@@H]2O[C@H](CO)[C@@H](O[C@@H]3O[C@H](C(=O)NC4C(=O)CCC4=O)[C@H](O)[C@H](O)[C@H]3O)[C@H](O)[C@H]2NC(C)=O)[C@H](O)[C@H]1NC(C)=O)C(=O)[O-])CC1C(=C)CCCC1(C)C; InChIKey MCAJAEIFDAOUNN-ANXIEQJKSA-L; MetaCyc CPD0-2604